One subsystem of OptFlux repository model iSR432, a genome-scale metabolic model of an organism that the file does not name: 2 reactions.

1. Glutamyl-tRNAsynthetase, EC 6.1.1, 6.1.1.17, 6.1.1.24
   ATP C10H12N5O13P3 + glu-L + TRNA (Glu) → AMP C10H12N5O7P + L-Glutamyl-tRNA(Glu) + Diphosphate  (cytosol)

2. Glutaminyl-tRNAsynthetase, EC 6.1.1.18
   ATP C10H12N5O13P3 + gln-L + TRNA(Gln) → AMP C10H12N5O7P + L-Glutaminyl-tRNA(Gln) + Diphosphate  (cytosol)

Subsystem: Glutamine Metabolism